Pathway: IMP biosynthesis via de novo pathway
Organism: Dinoroseobacter shibae (strain DSM 16493 / NCIMB 14021 / DFL 12)

Class: Purine metabolism

Sub-pathway: 5-amino-1-(5-phospho-D-ribosyl)imidazole from N(2)-formyl-N(1)-(5-phospho-D-ribosyl)glycinamide
Step 2 of 2: Phosphoribosylformylglycinamidine cyclo-ligase, gene purM (Dshi_1889), UniProt A8LNB8, EC 6.3.3.1
  2-formamido-N(1)-(5-O-phospho-beta-D-ribosyl)acetamidine + ATP = 5-amino-1-(5-phospho-beta-D-ribosyl)imidazole + ADP + phosphate + H(+) [RHEA:23032]
  Location: Cytoplasm
  Evidence for the pathway: by sequence model

Sub-pathway: 5-amino-1-(5-phospho-D-ribosyl)imidazole-4-carboxamide from 5-amino-1-(5-phospho-D-ribosyl)imidazole-4-carboxylate
Step 1 of 2: Phosphoribosylaminoimidazole-succinocarboxamide synthase, gene purC (Dshi_1076), UniProt A8LSK4, EC 6.3.2.6
  5-amino-1-(5-phospho-D-ribosyl)imidazole-4-carboxylate + L-aspartate + ATP = (2S)-2-[5-amino-1-(5-phospho-beta-D-ribosyl)imidazole-4-carboxamido]succinate + ADP + phosphate + 2 H(+) [RHEA:22628]
  Evidence for the pathway: by sequence model

Sub-pathway: 5-formamido-1-(5-phospho-D-ribosyl)imidazole-4-carboxamide from 5-amino-1-(5-phospho-D-ribosyl)imidazole-4-carboxamide (10-formyl THF route)
Step 1 of 1: Bifunctional purine biosynthesis protein PurH, gene purH (Dshi_0358), UniProt A8LMD0, EC 2.1.2.3, 3.5.4.10
  (6R)-10-formyltetrahydrofolate + 5-amino-1-(5-phospho-beta-D-ribosyl)imidazole-4-carboxamide = 5-formamido-1-(5-phospho-D-ribosyl)imidazole-4-carboxamide + (6S)-5,6,7,8-tetrahydrofolate [RHEA:22192]
  IMP + H2O = 5-formamido-1-(5-phospho-D-ribosyl)imidazole-4-carboxamide [RHEA:18445]
  Evidence for the pathway: by sequence model

Sub-pathway: IMP from 5-formamido-1-(5-phospho-D-ribosyl)imidazole-4-carboxamide
Step 1 of 1: Bifunctional purine biosynthesis protein PurH, gene purH (Dshi_0358), UniProt A8LMD0, EC 2.1.2.3, 3.5.4.10
  (6R)-10-formyltetrahydrofolate + 5-amino-1-(5-phospho-beta-D-ribosyl)imidazole-4-carboxamide = 5-formamido-1-(5-phospho-D-ribosyl)imidazole-4-carboxamide + (6S)-5,6,7,8-tetrahydrofolate [RHEA:22192]
  IMP + H2O = 5-formamido-1-(5-phospho-D-ribosyl)imidazole-4-carboxamide [RHEA:18445]
  Evidence for the pathway: by sequence model
